SHD (Src homology 2 domain containing transforming protein D)
Signalling relations curated in SPIKE. Organism: Homo sapiens.

- Upstream: ABL1 regulates (effect not stated) SHD by phosphorylation [Colicelli 2010, PMID 20841568] [Oda 1997, PMID 9315092]